Secondary metabolite biosynthesis in Aspergillus niger

Class: Secondary metabolite biosynthesis

Member: Non-reducing polyketide synthase adaA, gene adaA, UniProt G3KLH6, EC 2.3.1.-
  holo-[ACP] + 9 malonyl-CoA + acetyl-CoA + 9 H(+) => 3-(2,4-dioxopentyl)-3,6,8,9-tetrahydroxy-1-oxo-1,2,3,4-tetrahydroanthracene-2-carboxyl-[ACP] + 9 CO2 + 10 CoA + 2 H2O [RHEA:64088] PMID:21866960
  Cofactors: pantetheine 4'-phosphate
  Function: Non-reducing polyketide synthase (NRPKS); part of the gene cluster that mediates the biosynthesis of the linear tetracyclic TAN-1612 neuropeptide Y receptor antagonist (PubMed:21866960). The decaketide backbone of TAN-1612 is synthesized by the non-reducing polyketide synthase adaA via condensation of one acetyl-CoA starter unit with 9 malonyl-CoA units. The FAD-dependent monooxygenase adaC then performs hydroxylation at C2 while the polaketide chain is still attached to the NRPKS adaA (PubMed:21866960). The alpha-hydroxylation step at C2 appears to be crucial for the following C18-C1 Claisen cyclization and release of the C9-hydroxyl version of TAN-1612 from the NRPKS adaA, two steps performed by the lactamase-like protein adaB (PubMed:21866960). Finally, the O-methyltransferase adaD performs the C9 O-methylation to complete the biosynthesis of TAN-1612 (PubMed:21866960).
  Evidence for the pathway: experimental (PMID:21866960)
Member: Lactamase-like protein adaB, gene adaB, UniProt G3KLH5, EC 3.1.-.-
  3-(2,4-dioxopentyl)-2,3,6,8,9-pentahydroxy-1-oxo-1,2,3,4-tetrahydroanthracene-2-carboxyl-[ACP] => 2-acetyl-3,4a,8,10,11,12a-hexahydroxy-1,4,4a,5,12,12a-hexahydrotetracene-1,12-dione + holo-[ACP] + H(+) [RHEA:64096] PMID:21866960
  Cofactors: Zn(2+)
  Evidence for the pathway: experimental (PMID:21866960)
Member: FAD-dependent monooxygenase adaC, gene adaC, UniProt G3KLH4, EC 1.14.14.-
  3-(2,4-dioxopentyl)-3,6,8,9-tetrahydroxy-1-oxo-1,2,3,4-tetrahydroanthracene-2-carboxyl-[ACP] + NADPH + O2 + H(+) => 3-(2,4-dioxopentyl)-2,3,6,8,9-pentahydroxy-1-oxo-1,2,3,4-tetrahydroanthracene-2-carboxyl-[ACP] + NADP(+) + H2O [RHEA:64092] PMID:21866960
  Cofactors: FAD
  Evidence for the pathway: experimental (PMID:21866960)
Member: O-methyltransferase adaD, gene adaD, UniProt G3KLH3, EC 2.1.1.-
  2-acetyl-3,4a,8,10,11,12a-hexahydroxy-1,4,4a,5,12,12a-hexahydrotetracene-1,12-dione + S-adenosyl-L-methionine => TAN-1612 + S-adenosyl-L-homocysteine + H(+) [RHEA:64100] PMID:21866960
  Function: O-methyltransferase; part of the gene cluster that mediates the biosynthesis of the linear tetracyclic TAN-1612 neuropeptide Y receptor antagonist (PubMed:21866960). The decaketide backbone of TAN-1612 is synthesized by the non-reducing polyketide synthase adaA via condensation of one acetyl-CoA starter unit with 9 malonyl-CoA units. The FAD-dependent monooxygenase adaC then performs hydroxylation at C2 while the polaketide chain is still attached to the NRPKS adaA (PubMed:21866960). The alpha-hydroxylation step at C2 appears to be crucial for the following C18-C1 Claisen cyclization and release of the C9-hydroxyl version of TAN-1612 from the NRPKS adaA, two steps performed by the lactamase-like protein adaB (PubMed:21866960). Finally, the O-methyltransferase adaD performs the C9 O-methylation to complete the biosynthesis of TAN-1612 (PubMed:21866960).
  Evidence for the pathway: experimental (PMID:21866960)
